# intermembrane transport protein PqiA/LetA
KEGG ortholog K03808
Symbol: pqiA, letA

## Functional classification
KEGG Orthology (KO) > Brite Hierarchies > Protein families: signaling and cellular processes > Transporters
Transporters > Other transporters > Others

## Genes in model organisms
Escherichia coli K-12 MG1655: pqiA, letA
Pseudomonas aeruginosa PAO1: PA4690

## Cross-references
COG: COG2995
TC: 9.A.69.1

## References
Nakayama T and Zhang-Akiyama QM. pqiABC and yebST, Putative mce Operons of Escherichia coli, Encode Transport Pathways and Contribute to Membrane Integrity. J Bacteriol 199:e00606-16 (2017) doi:10.1128/JB.00606-16
Ekiert DC et al. Architectures of Lipid Transport Systems for the Bacterial Outer Membrane. Cell 169:273-285.e17 (2017) doi:10.1016/j.cell.2017.03.019
Isom GL et al. LetB Structure Reveals a Tunnel for Lipid Transport across the Bacterial Envelope. Cell 181:653-664.e19 (2020) doi:10.1016/j.cell.2020.03.030
